Reaction: syn-Stemoden-19-oate (MNXM21947) + 3 an oxidized flavin (MNXM729100) + 4 H2O (WATER) = stemod-13(17)-ene (MNXM4830) + 3 a reduced flavin (MNXM728238) + 3 O2 (MNXM735438)
Not balanced or not checked.
Compounds:
- syn-Stemoden-19-oate (MNXM21947; keggC:C20208), C20H30O2, charge 0, SMILES C=C1CC[C@@]23C[C@@H]1C[C@@H]2CC[C@@H]1[C@]3(C)CCC[C@]1(C)C(=O)O
- an oxidized flavin (MNXM729100; chebi:60531), C12H8N4O2*, charge -1, SMILES [*]N1C2=CC(C)=C(C)C=C2N=C2C(=O)[N-]C(=O)N=C21
- H2O (WATER; mnx:WATER), H2O, charge 0, SMILES [H]O[H]
- stemod-13(17)-ene (MNXM4830; chebi:50068), C20H32, charge 0, SMILES C=C1CC[C@@]23C[C@@H]1C[C@@H]2CC[C@H]1C(C)(C)CCC[C@@]13C
- a reduced flavin (MNXM728238; chebi:62787), C12H11N4O2*, charge 0, SMILES [*]N1C2=CC(C)=C(C)C=C2NC2=C1NC(=O)NC2=O
- O2 (MNXM735438; chebi:15379), O2, charge 0, SMILES O=O

The same reaction in each source database:
- MetaCyc: 9beta-stemod-13(17)-ene + 3 a reduced [NADPH-hemoprotein reductase] + 3 dioxygen => 9beta-stemod-13(17)-en-19-oate + 3 an oxidized [NADPH-hemoprotein reductase] + 4 H2O

Names: 9beta-pimara-7,15-diene oxidase
EC numbers: 1.14.14.111 (9beta-pimara-7,15-diene oxidase)
Source identifiers: MetaCyc RXN-15437
MetaNetX MNXR150683
